Category: Mannose receptors
Organism: Homo sapiens
Source: HPMR, subsubclass

Members (10):
- CD248, DGCR2, IGF2R, LAYN, LY75, MRC1, MRC2, PLA2R1, SCARB1, THBD